Type: microRNA
Organism: Homo sapiens

Targets:
1. [this microRNA] represses the expression of CYBB by post transcriptional regulation. PMID 28235791

Regulator: hsa-mir-148b-3p
Identifier: URS0000521626_9606